MNXR205492: reaction in the MetaNetX namespace

Reaction: acetyl-CoA + propanoyl-CoA + 4 H(+) = 3-oxopentanoyl-CoA + CoA
Mass and charge balanced.

The same reaction in each source database:
- VMH HMR_3205: Coenzyme A + 3-Oxopentanoyl Coenzyme A => Acetyl-CoA + Propanoyl-CoA
